RPS3AP13 (Homo sapiens): relations recorded in Comparative Toxicogenomics Database

RPS3AP13 is affected by chloropicrin [PMID 26352163].